Organism: Mus musculus

Receptors in cell-cell communication lists:
Ar (Androgen receptor): listed by CellChatDB v2; DHT signalling; non-protein signaling

Ligand: DHT (made or released through Srd5a3)